Pathway figure: Hypoxia generated by high altitude induces the mechanism to supersede the condition to bring back to normoxia by delivering O2, generated through S1P-pathway, to peripheral tissue
Paper: Sphingosine-1-Phosphate Regulation to Alleviate Sickle Cell Disease Severity: A Promising Therapeutic Approach. Shahanas Chathoth, et al. Saudi Med J. 2026 Jan;47(1). PMC12971115, F2
Candidate Homo sapiens genes, from OCR of the figure and alias matching: SPHK1, MBTPS1, CD40, ARHGEF7, ASCC1, H3P40

Caption: Hypoxia generated by high altitude induces the mechanism to supersede the condition to bring back to normoxia by delivering O2, generated through S1P-pathway, to peripheral tissue. Hypoxia induces the increased activation of Ery-SPHK1 and hence increased production of Ery-S1P. Generated S1P interact with deoxy-Hb and activate 2,3-BPG produced through glycolysis pathway and enhance the release of O2. (SPHK1 – sphingosine kinase 1; S1P – sphingosine 1 phosphate; 2,3-BPG - 2,3-bisphosphoglycerate)
